Shh (sonic hedgehog signaling molecule)
Mus musculus, TRRUST v2

Content: regulatory links found by sentence-based text mining and checked by hand

Activated targets (1):
- Gli1 (GLI-Kruppel family member GLI1): PMID 9438426
